Regulated entity: Apoptosome
Type: complex
Organism: Homo sapiens
Identifier: SIGNOR-C230
Members: APAF1, CASP9, CYCS

Curated causal relations that act on it:
APAF1 (Apoptotic protease-activating factor 1) is a component of Apoptosome (complex).
  Evidence (PMID 10206961; in vitro): APAF-1 binds and hydrolyzes ATP or dATP to ADP or dADP, respectively. The hydrolysis of ATP/dATP and the binding of cytochrome c promote APAF-1 oligomerization, forming a large multimeric APAF-1.cytochrome c complex. Such a complex can be isolated using gel filtration chromatography and is by itself sufficient to recruit and activate procaspase-9.

CASP9 (Caspase-9) is a component of Apoptosome (complex).
  Evidence (PMID 10206961; in vitro): APAF-1 binds and hydrolyzes ATP or dATP to ADP or dADP, respectively. The hydrolysis of ATP/dATP and the binding of cytochrome c promote APAF-1 oligomerization, forming a large multimeric APAF-1.cytochrome c complex. Such a complex can be isolated using gel filtration chromatography and is by itself sufficient to recruit and activate procaspase-9.

CYCS (Cytochrome c) is a component of Apoptosome (complex).
  Evidence (PMID 10206961; in vitro): APAF-1 binds and hydrolyzes ATP or dATP to ADP or dADP, respectively. The hydrolysis of ATP/dATP and the binding of cytochrome c promote APAF-1 oligomerization, forming a large multimeric APAF-1.cytochrome c complex. Such a complex can be isolated using gel filtration chromatography and is by itself sufficient to recruit and activate procaspase-9.